EXO1 (Homo sapiens): relations recorded in PhosphoSitePlus

EXO1 has its phosphorylation controlled by CHEK1 [PMID 18048416, 22222486, 23312004, 23749302, 24719451, 25159151 and 2 more]; PRKAA1 [PMID 18048416, 22222486, 23312004, 23749302, 24719451, 25159151 and 2 more].